Pathway figure: Metabolic activation of astrocytes []
Paper: Energy Metabolism of the Brain, Including the Cooperation between Astrocytes and Neurons, Especially in the Context of Glycogen Metabolism. Anna Falkowska, et al. Int J Mol Sci. 2015 Nov;16(11):25959-25981. PMC4661798, F2

Caption: Metabolic activation of astrocytes []. Synaptic activity produces an increase in extracellular K+, which stimulates Na+K+-ATPase by binding of its extracellular K+-sensitive site. The excitatory neurotransmitter glutamate is taken up by astrocytes through excitatory amino acid transporters. This kind of transport produces an increase in intracellular Na+, which stimulates Na+K+-ATPase by binding of its intracellular Na+-sensitive site. Na+K+-ATPase activation produces a decrease in ATP/ADP ratio, thus glycolysis and glycogenolysis activation. In addition, glucose is oxidized by pentose phosphate pathway (PPP) to produce NADPH and to maintain the redox balance, reducing glutathione and ascorbic acid (Asc). Ascorbic acid released by astrocytes is taken up by neurons to protect themselves from oxidant species (ascorbic acid is oxidized in neurons). Oxidized ascorbic acid (dehydroascorbic acid, Asc+) is released from neurons and taken up by astrocytes through GLUT1. In astrocytes, glutamate is able to bind ionotropic receptors, which are predominantly calcium channels. This Ca2+ increase cooperates with Krebs cycle (TCA) activation and produces arachidonic acid (AA) and prostaglandin (PGs), which stimulate the constriction and dilation of capillaries, respectively. ADP: adenosine diphosphate; ATP: adenosine triphosphate; EAAT: excitatory amino-acid transporter; GLUT: glucose transporter; G-6-P: glucose 6-phosphate; GSSG: glutathione disulfide; GSH: glutathione; LDH: lactate dehydrogenase; MCT: monocarboxylate transporter; Na+K+-ATPase: sodium-potassium pump; NADP+: nicotinamide adenine dinucleotide phosphate (NADPH-reduced form of NADP); PFK1: phosphofructokinase-1; TCA: Krebs cycle.
